One subsystem of OptFlux repository model iOG654, a genome-scale metabolic model of Natronomonas pharaonis: 6 reactions.
The model file names no subsystems; reactions are grouped by the subsystem or pathway that their identifiers have in BiGG, VMH, KEGG or MetaCyc, so a group may be only a fragment of its pathway.

1. glycine synthase
   5,10-Methylenetetrahydrofolate + NH3 + CO2 + NADH + H+ <=> Glycine + Tetrahydrofolate + NAD+  (intracellular)

2. 3.5.1.10
   10-Formyltetrahydrofolate + H2O => Formate + Tetrahydrofolate + H+  (intracellular)

3. 1.2.1.2
   Formate + NAD+ <=> CO2 + NADH  (intracellular)

4. 4.1.3.1
   Isocitrate => Succinate + Glyoxylate  (intracellular)

5. 4.1.1.39
   D-Ribulose 1,5-bisphosphate + Oxygen => 3-Phospho-D-glycerate + 2-Phosphoglycolate + 2 H+  (intracellular)

6. Hydorogen-peroxide:hydrogen-peroxide oxidoreductase
   2 H2O2 => Oxygen + 2 H2O  (intracellular)

Subsystem: Glyoxylate and dicarboxylate metabolism